chromic chloride
Homo sapiens, Comparative Toxicogenomics Database, MeSH C022990

Chromic chloride results in increased expression of protein:
- CCL2, CXCL8, ICAM1 (PMID 23629852)
- BAX (PMID 14741615)

Chromic chloride results in decreased expression of protein:
- BCL2 (PMID 14741615)

Chromic chloride results in increased activity of protein modified form:
- INS (PMID 17965850)

Chromic chloride results in decreased activity of protein:
- SERPINA1 (PMID 12122574)

Interactions in context:
- chromic chloride results in increased expression of and results in increased activity of CASP3 protein (PMID 14741615)
- chromic chloride results in increased expression of and results in increased activity of CASP8 protein (PMID 14741615)
- chromic chloride inhibits the reaction [Glucose results in increased secretion of CCL2 protein] (PMID 17665966)
- chromic chloride inhibits the reaction [Glucose results in increased secretion of CXCL8 protein] (PMID 17665966)
- chromic chloride inhibits the reaction [Glucose results in increased secretion of IL6 protein] (PMID 17665966)
- chromic chloride promotes the reaction [Estradiol inhibits the reaction [Glucose results in increased secretion of IL6 protein]] (PMID 15528032)
- [chromic chloride results in increased activity of INS protein modified form] which results in increased import of Glucose (PMID 17965850)
- [chromic chloride results in increased activity of INS protein modified form] which results in increased secretion of Adenosine Triphosphate (PMID 17965850)
- Mannose inhibits the reaction [[chromic chloride results in increased activity of INS protein modified form] which results in increased secretion of Adenosine Triphosphate] (PMID 17965850)
- Phloretin inhibits the reaction [[chromic chloride results in increased activity of INS protein modified form] which results in increased secretion of Adenosine Triphosphate] (PMID 17965850)
- chromic chloride inhibits the reaction [[Hydrogen Peroxide co-treated with Tetradecanoylphorbol Acetate] results in increased secretion of TNF protein] (PMID 11726202)
